Graphic scheme of the potential role of albiflorin in alleviating neuroinflammation
Albiflorin on Neuropsychiatric and Neurodegenerative Disorders: A Systematic Review. Shasha Sun, et al. CNS Neurosci Ther. 2025 Jul;31(7). PMC12290309, F1

Graphic scheme of the potential role of albiflorin in alleviating neuroinflammation. Albiflorin inhibits PGK1 production and modulates the Nrf2/HO‐1 signaling pathway, reducing excessive ROS expression under pathological conditions. This ultimately suppresses the interaction of TXNIP with NLRP3 and ASC. Therefore, reducing pro‐caspase‐1 promotes the transformation of the inflammatory factor IL‐1β. ASC, apoptosis‐associated speck‐like protein containing a caspase recruitment domain; ROS, reactive oxygen species; TXNIP, thioredoxin interacting protein

Candidate Homo sapiens genes, from OCR of the figure and alias matching: PGK1, NLRP3, TXNIP
